SEED subsystem: tRNA splicing

tRNA splicing endonuclease is composed of Sen2p, Sen15p, Sen34p, and Sen54p; Sen34p contains the active site for tRNA 3' splice site cleavage and has similarity to Sen2p and to Archaeal tRNA splicing endonuclease

Sen2p corresponds to archaeal EndA

Variants:

1 = Archaeal
2 = Eukaryotic
3 = Minimal eukaryotic


S. pombe SEN2 orf not annotated and not in DNA????
>gi|50401620|sp|Q8TFH7|SEN2_SCHPO Probable tRNA-splicing endonuclease subunit sen2 (tRNA-intron endonuclease sen2)
MSKNHEVYKDALPISLAYPLPPIILTNPLTWIPYIYRYLFRKTPRQVQWQCQLHESDLSCVVTDSEAIKK
FWTSGFFGKGNLSRSEPTWHTRTKRSLGLLGFDEDLVAEEVTARRRFQRKQFKAQRAYRENRARERQLLL
ENGKPIPASLEEDAELPEYLTKSLKDFSRVSENPYHITSVPNVEHLQLTFPEAFFLASLGVLRINYENPN
FELLPILKLFANIVANSVALTHDYSLQQSHEDPIIEPDNKFLTELAAYFYFRQQGWVVKNGTKFSVDFLL
YKKGPVFSHAEFAILLIPCVGNKQKYNMQWHEVHCLNRVIAQVKKSLILCYVQCPSIEDFNKIWKNQASM
NEWDWAESVLRQYLIRCVTLRRWVPSRNRD

SEN15:
PSI-BLAST suggested weak connection to mammalian sequences, which are now also annotated as SEN15 in UniProt.
Cannot find a sequence in C. elegans.

S. pombe SEN15 orf not annotated:
>gi|50401481|sp|Q7LKV3|SE15_SCHPO Probable tRNA-splicing endonuclease subunit sen15 (tRNA-intron endonuclease sen15)
MQHNTFLPNDAVEEQKQNPYYGILRAVETDLRLGQRWCELKVHVLDIDLKTKRPLLSGIPVNGQLKDKLQ
YVLPLYLQETISIEFLSSVFDSMKKLSLPLVKDARGLSGDEFFLYLGIMCSDSTIVYYKITDGLIKPRQN
DEE


tRNA-intron endonuclease (EC 3.1.27.9) is a dimeric peptide in the greater Methanomicrobiales


The plant and fungal splicing pathway as described in
Englert, M., and Beier, H. 2005. Plant tRNA ligases are multifunctional enzymes that have diverged
in sequence and substrate specificity from RNA ligases of other phylogenetic origins.
Nucleic Acids Res. 33: 388-99.

pre-tRNA
|
| tRNA-splicing endonuclease
|\
| intron
|
5'-tRNA-2',3'-cyclic phosphate + HO-tRNA-3'
|
| cyclic phosphodiesterase (an activity of tRNA-splicing ligase (EC 6.5.1.3))
|
5'-tRNA-2'-P + HO-tRNA-3'
|
| GTP
|/
| kinase (activities of tRNA-splicing ligase (EC 6.5.1.3))
|\
| GDP
|
5'-tRNA-2'-P + P-tRNA-3'
|
| ATP
|/
| adenylyltrasferase (an activity of tRNA-splicing ligase (EC 6.5.1.3))
|\
| PPi
|
5'-tRNA-2'-P + App-tRNA-3'
|
| ligase (an activity of tRNA-splicing ligase (EC 6.5.1.3))
|\
| AMP
|
5'-tRNA-(2'-P)-3'-tRNA-3'
|
| NAD+
|/
| tRNA-splicing 2'-phosphotransferase (EC 2.7.-.-)
|\
| ADP-ribose 1"-2" cyclic phosphate (= Appr>p)
|
tRNA


ADP-ribose 1"-2" cyclic phosphate (= Appr>p)
|
| H2O
|/
| ADP-ribose 1'',2''-cyclic phosphate phophodiesterase
|
ADP-ribose 1"-phosphate (= Appr-1"p)
|
| H2O
|/
| ADP-ribose 1"-phosphate phophatase
|
ADP-ribose (= Appr)


The ordering of the cyclic phosphodiesterase step relative to the kinase and adenylyltransferase steps is not
deterministic. It is only necessary that the phosphodiesterase step be completed before the ligation.

Phosphotransferase reaction product was identified in:
Culver, G. M., McCraith, S. M., Zillmann, M., Kierzek, R., Michaud, N., LaReau, R. D., Turner, D. H., and Phizicky, E. M.
1993. An NAD derivative produced during transfer RNA splicing: ADP-ribose 1"-2" cyclic phosphate.
Science 261: 206-8.

The phosphotransferase homolog in Bacteria and Archaea (which I am calling RNA:NAD 2'-phosphotransferase)
is demonstrated to have similar substrate specificity, but is of unknown function (there is no candidate function
in Bacteria, and it is not universal amongst Archaea, so it is unlikely to be involved in splicing in Archaea). Note:
Steiger M. A., Kierzek, R., Turner, D. H., Phizicky, E. M. 2001. Substrate recognition by a yeast 2'-phosphotransferase
involved in tRNA splicing and by its Escherichia coli homolog. Biochemistry 40: 14098-105.